A lipid-related gene of Saccharomyces cerevisiae S288c (LIPID MAPS Proteome Database).

EC Number: 2.7.11.1
Catalytic Activity: ATP + a protein = ADP + a phosphoprotein.
Enzyme Regulation: Down-regulated by YKP1 phosphorylation. This effect is counteracted in the presence of mannosyl- inositolphosphorylceramide (MIPC). {ECO:0000269 PubMed:19966303}.
Function: Flippase activator that phosphorylates DFN1 and DFN2 and which is involved in the generation of phospholipid asymmetry in membranes by the inward translocation of phospholipids and in the retrieval pathway from early endosomes to the trans-Golgi network (TGN). Phosphorylates also the N-terminal half of YPK1. Involved in pheromone-response. {ECO:0000269 PubMed:11337509, ECO:0000269 PubMed:18199685, ECO:0000269 PubMed:19966303}.
Ptm: The N-terminal non-catalytic domain is phosphorylated by YPK1. {ECO:0000269 PubMed:17330950, ECO:0000269 PubMed:18407956, ECO:0000269 PubMed:19779198, ECO:0000269 PubMed:19966303}.
Similarity: Belongs to the protein kinase superfamily. Ser/Thr protein kinase family. KIN82 subfamily. {ECO:0000255 PROSITE- ProRule:PRU00159}.
Similarity: Contains 1 AGC-kinase C-terminal domain. {ECO:0000305}.
Similarity: Contains 1 protein kinase domain. {ECO:0000255 PROSITE-ProRule:PRU00159}.
Subcellular Location: Cytoplasm {ECO:0000269 PubMed:14562095}. Cell membrane {ECO:0000269 PubMed:14562095}; Peripheral membrane protein {ECO:0000269 PubMed:14562095}.
Reactome pathways: Calmodulin induced events; Disease; Opioid Signalling; Signaling by EGFR in Cancer
GO function: ATP binding (IEA); protein kinase activity (IDA); protein serine/threonine kinase activity (IDA)
GO process: lipid transport (IEA); positive regulation of phospholipid translocation (IGI); protein autophosphorylation (IDA); protein phosphorylation (IMP); response to pheromone (IMP)
GO component: cytoplasm (IDA); plasma membrane (IDA)
Domains: AGC-kinase, C-terminal; Pleckstrin homology-like domain; Protein kinase domain; Protein kinase-like domain; Serine/threonine-protein kinase, active site; Serine/threonine/dual specificity protein kinase, catalytic domain

The entry described above is FPK1, Fpk1p (Saccharomyces cerevisiae S288c).